Possible Homo sapiens genes, matched automatically to the figure's text: PRMT3, PVT1, CARM1, HIF1A, LDHA, MTOR, NDUFA13, HNRNPA1, GAPDH, METTL14, NFIB, MDH1, ACSL4, GPX4, EZH2, MYC, VEGFA, GC, TFEB, MPG, PFKFB4, YY1, SERPINE1, LRRFIP2, CDCA4, CTNNB1, CUL4A, ST7

Caption: Mechanism of action of PRMT3 and CARM1 in different cancer. The mechanisms of action of PRMT3 and CARM1 in various cancers mainly involve arginine methylation, protein–protein interactions, signalling pathway regulation, and glycolysis regulation. Abnormalities in these mechanisms may lead to malignant biological behaviours such as proliferation, survival, and metastasis of cancer cells. In breast cancer, PRMT3 is involved in regulating H4R3me2a modification, thereby modulating the endoplasmic reticulum stress signalling pathway and promoting the proliferation and migration of cancer cells. In liver cancer, PRMT3 mediates the arginine methylation of IGF2BP1, increasing resistance to oxaliplatin. In pancreatic cancer, PRMT3 catalyses the methylation of hnRNPA1, increasing the expression of ABCG2 and thus enhancing chemotherapy resistance. Meanwhile, CARM1 catalyses the arginine methylation of MDH1R248, regulating the glutamine metabolism and redox balance of pancreatic cancer cells. In breast cancer, CARM1 interacts with BAF155 to drive tumour progression and metastasis. On the other hand, CARM1 activates the AKT/mTOR signalling pathway, promoting the progression of liver cancer. Additionally, in glioblastoma (GBM), PRMT3 enhances the expression and activity of HIF1A, thereby promoting glycolysis and exerting carcinogenic effects
Paper: PRMT3 and CARM1: Emerging Epigenetic Targets in Cancer. Jiezuo Huang, et al. J Cell Mol Med. 2025 Feb;29(4). PMC11834966, F3
Pathway figure: Action of PRMT3 and CARM1 in different cancer
